UlaR - Enterobacteriales
Enterobacteriales, RegPrecise 3

Biological process: Ascorbate utilization
Effector: Ascorbate-6-phosphate
Regulator family: DeoR
Regulator type: Transcription factor
Regulation mode: repressor
Genomes: Salmonella typhimurium LT2 (8 genes); Klebsiella pneumoniae subsp. pneumoniae MGH 78578 (8 genes); Citrobacter koseri ATCC BAA-895 (5 genes); Edwardsiella tarda EIB202 (9 genes); Escherichia coli str. K-12 substr. MG1655 (8 genes)
Most common sites: GGATTAATCAAAACAAATCA, TGATTACTTTTGAAAATTAG, CTAATTTTCAAAAGTAATCA, TGATTACTTTTGAAAATTAA, CTAATAATCAAAAATAATCA, TGATTACTATTGAAAATACG

Regulated gene orthologs, most conserved first:
- ulaG (Probable L-ascorbate-6-phosphate lactonase UlaG (EC 3.1.1.-) (L-ascorbate utilization protein G)): 5 of 5 genomes (STM4382, KPN_04585, CKO_03645, ETAE_3290, b4192)
- ulaR (Ascorbate utilization transcriptional regulator UlaR, DeoR family): 5 of 5 genomes (STM4381, KPN_04584, CKO_03646, ETAE_3289, b4191)
- ulaA (Ascorbate-specific PTS system, EIIC component): 5 of 5 genomes (STM4383.S, KPN_04586, CKO_03643, ETAE_3292, b4193)
- ulaB (Ascorbate-specific PTS system, EIIB component (EC 2.7.1.69)): 5 of 5 genomes (STM4384, KPN_04587, CKO_03642, ETAE_3293, b4194)
- ulaC (Ascorbate-specific PTS system, EIIA component (EC 2.7.1.-)): 5 of 5 genomes (STM4385, KPN_04588, CKO_03641, ETAE_3294, b4195)
- ulaD (3-keto-L-gulonate-6-phosphate decarboxylase UlaD (EC 4.1.1.85) (L-ascorbate utilization protein D)): 4 of 5 genomes (STM4386, KPN_04589, ETAE_3295, b4196)
- ulaE (L-ribulose-5-phosphate 3-epimerase UlaE (EC 5.1.3.22) (L-ascorbate utilization protein E)): 4 of 5 genomes (STM4387, KPN_04590, ETAE_3296, b4197)
- ulaF (L-ribulose-5-phosphate 4-epimerase UlaF (EC 5.1.3.4) (L-ascorbate utilization protein F)): 4 of 5 genomes (STM4388, KPN_04591, ETAE_3297, b4198)
